# Fpps, Farnesyl pyrophosphate synthase (Drosophila melanogaster)

Lipid-related gene in the LIPID MAPS Proteome Database (LMP008931). Gene ID 36209. UniProt Q7KN61.

Synonyms: CG12389; Dmel\CG12389; DmFPPS; DmFPPSase; DmFPS; fpps; fps; FPS; l(2)k06103; v(2)k03514
Map Location: 47F1-47F1
Similarity: Belongs to the FPP/GGPP synthase family.
GO function: dimethylallyltranstransferase activity (IEA); geranyltranstransferase activity (ISS)
GO process: germ cell migration (IMP); isoprenoid biosynthetic process (IEA); wing disc development (IGI)
Domains: Isoprenoid synthase domain; Polyprenyl synthetase